# Cxcr2
Organism: Mus musculus
Protein name: C-X-C chemokine receptor type 2

Ligands in cell-cell communication lists:
- Cxcl2 (C-X-C motif chemokine 2): listed by Baccin 2020, Cain 2020, CellChatDB v2, CellTalkDB, ConnectomeDB2025, LIANA mouse consensus, NicheNet v1, OmniPath ligrecextra, Yuzwa 2016; CXCL signalling; secreted signaling; KEGG: mmu04060; stimulation; Chemokine; secreted ligand; curators' verdict: correct; PMID 12464676, 9260277, 10188995, 8702798, 24218476, 8550564, 12628493, 38309677, 1379593, 8940121, 23904157, 16189514, 12964882, 10216072, 22633458, 7592830, 12549928, 10699158, 8662882, 28389721, 9126332, 9195914
- Cxcl5 (C-X-C motif chemokine 5): listed by Baccin 2020, Cain 2020, CellChatDB v2, CellTalkDB, ConnectomeDB2025, LIANA mouse consensus, NicheNet v1, OmniPath ligrecextra, Yuzwa 2016; CXCL signalling; secreted signaling; KEGG: mmu04060; inferred from the human pair; stimulation; Chemokine; secreted ligand; curators' verdict: not expressed; PMID 31311916, 21601983, 10593335, 9692902, 8702798, 16189514, 12964882, 22633458, 9485196, 10699158, 38339310
- Cxcl1 (Growth-regulated alpha protein): listed by Baccin 2020, Cain 2020, CellChatDB v2, CellTalkDB, LIANA mouse consensus, NicheNet v1, OmniPath ligrecextra, Yuzwa 2016; CXCL signalling; secreted signaling; KEGG: mmu04060; stimulation; Chemokine; secreted ligand; curators' verdict: correct; PMID 8702798, 9260277, 10188995, 24218476, 8550564, 12628493, 38309677, 1379593, 8940121, 23904157, 16189514, 12964882, 10216072, 22633458, 7592830, 12549928, 10699158, 8662882, 28389721, 9126332, 9195914
- Ppbp: listed by Baccin 2020, Cain 2020, CellChatDB v2, CellTalkDB, ConnectomeDB2025, NicheNet v1, Yuzwa 2016; CXCL signalling; secreted signaling; KEGG: mmu04060; inferred from the human pair; Chemokine; secreted ligand; curators' verdict: not expressed; PMID 24335961, 8137938, 8195702, 8702798
- Cxcl3 (C-X-C motif chemokine 3): listed by Cain 2020, CellChatDB v2, CellTalkDB, Yuzwa 2016; CXCL signalling; secreted signaling; KEGG: mmu04060; PMID 10714678
- Gnai2 (Guanine nucleotide-binding protein G(i) subunit alpha-2): listed by Cain 2020, LIANA mouse consensus, OmniPath ligrecextra; PMID 8662698, 8903513, 16189514
- Vasp (Vasodilator-stimulated phosphoprotein): listed by Cain 2020, LIANA mouse consensus, OmniPath ligrecextra; PMID 19435808, 21876773
- Cxcl15 (C-X-C motif chemokine 15): listed by Cain 2020, Yuzwa 2016
- Mif (Macrophage migration inhibitory factor): listed by CellTalkDB, ConnectomeDB2025; inferred from the human pair; PMID 30682543, 17435771
- Agt (Angiotensinogen): listed by NicheNet v1; predicted
- Anxa1 (Annexin A1): listed by NicheNet v1; predicted
- Apln (Apelin): listed by NicheNet v1; predicted
- App (Amyloid-beta precursor protein): listed by NicheNet v1; predicted
- C3 (Complement C3): listed by NicheNet v1; predicted
- Ccl19 (C-C motif chemokine 19): listed by NicheNet v1; predicted
- Ccl20 (C-C motif chemokine 20): listed by NicheNet v1; predicted
- Ccl21a (C-C motif chemokine 21a): listed by NicheNet v1; predicted
- Ccl25 (C-C motif chemokine 25): listed by NicheNet v1; predicted
- Ccl28 (C-C motif chemokine 28): listed by NicheNet v1; predicted
- Ccl5 (C-C motif chemokine 5): listed by NicheNet v1; predicted
- Cort (Cortistatin): listed by NicheNet v1; predicted
- Cxcl10 (C-X-C motif chemokine 10): listed by NicheNet v1; predicted
- Cxcl11 (C-X-C motif chemokine 11): listed by NicheNet v1; predicted
- Cxcl12 (Stromal cell-derived factor 1): listed by NicheNet v1; predicted
- Cxcl13 (C-X-C motif chemokine 13): listed by NicheNet v1; predicted
- Cxcl16 (C-X-C motif chemokine 16): listed by NicheNet v1; predicted
- Cxcl9 (C-X-C motif chemokine 9): listed by NicheNet v1; predicted
- Gal (Galanin peptides): listed by NicheNet v1; predicted
- Gm13306: listed by NicheNet v1; predicted
- Hc: listed by NicheNet v1; predicted
- Hebp1 (Heme-binding protein 1): listed by NicheNet v1; predicted
- Insl5 (Insulin-like peptide INSL5): listed by NicheNet v1; predicted
- Kng1 (Kininogen-1): listed by NicheNet v1; predicted
- Nms (Neuromedin-S): listed by NicheNet v1; predicted
- Nmu (Neuromedin-U): listed by NicheNet v1; predicted
- Npb (Neuropeptide B): listed by NicheNet v1; predicted
- Npw: listed by NicheNet v1; predicted
- Npy (Pro-neuropeptide Y): listed by NicheNet v1; predicted
- Pdyn (Proenkephalin-B): listed by NicheNet v1; predicted
- Penk (Proenkephalin-A): listed by NicheNet v1; predicted
- Pf4 (Platelet factor 4): listed by NicheNet v1; predicted
- Pmch (Pro-MCH): listed by NicheNet v1; predicted
- Pnoc (Prepronociceptin): listed by NicheNet v1; predicted
- Pomc (Pro-opiomelanocortin): listed by NicheNet v1; predicted
- Ppy (Pancreatic polypeptide prohormone): listed by NicheNet v1; predicted
- Pyy (Peptide YY): listed by NicheNet v1; predicted
- Q9EQI5: listed by OmniPath ligrecextra; stimulation; PMID 8702798, 8550564, 16189514, 1427896, 8137938, 22633458, 8195702, 10699158, 24335961, 9126332
- Rln3 (Relaxin-3): listed by NicheNet v1; predicted
- Saa1 (Serum amyloid A-1 protein): listed by NicheNet v1; predicted
- Selplg (P-selectin glycoprotein ligand 1): listed by CellTalkDB; PMID 30068506
- Sst (Somatostatin): listed by NicheNet v1; predicted
- Yars1 (Tyrosine--tRNA ligase, cytoplasmic): listed by OmniPath ligrecextra; stimulation